Caption: Differentially expressed genes of glycolysis pathway in four pairwise comparisons (Numbers in brackets 1, 2, 3, and 4 refer to the L3 vs L1 days, LY3 vs LY1 days, LY1 vs L1 days, and LY3 vs L3 days, respectively. L1 day refers to single inoculation with L. paracasei on the first day, L3 day refers to single inoculation with L. paracasei on the third day, LY1 day refers to mix inoculation with L. paracasei and K. marxianus on the first day, LY3 day refers to mix inoculation with L. paracasei and K. marxianus on the third day. The colors red, green, blue, and black represent the up-regulated gene, down-regulated gene, both of up-regulated gene and down-regulated gene, and no change gene, respectively).
Paper: Regulatory Mechanisms of L-Lactic Acid and Taste Substances in Chinese Acid Rice Soup (Rice-Acid) Fermented With a Lacticaseibacillus paracasei and Kluyveromyces marxianus. Na Liu, et al. Front Microbiol. 2021;12:594631. PMC8176858, F5
Pathway figure: Regulatory Mechanisms of L-Lactic Acid and Taste Substances in Chinese Acid Rice Soup (Rice-Acid) Fermented With a Lacticaseibacillus paracasei and Kluyveromyces marxianus
